A human disease entry

Genes
- DNMT3A (DNA methyltransferase 3 alpha)

Pathways
- Cysteine and methionine metabolism (hsa00270)

Networks
- Efferocytosis (nt06535)

The disease described above: Tatton-Brown-Rahman syndrome
KEGG disease H02294
Category: Congenital malformation

Tatton-Brown-Rahman syndrome (TBRS) is a recently identified form of overgrowth syndrome, characterized by intellectual disabilities and facial feature. Mutations in the DNA methyltransferase gene DNMT3A cause TBRS. DNA methylation plays a critical role in both embryonic development and tumorigenesis.

Classification
- Human diseases in ICD-11 classification > 20 Developmental anomalies > Multiple developmental anomalies or syndromes > LD2C  Overgrowth syndromes
- Pathway-based classification of diseases > Cellular process > nt06535  Efferocytosis

Cross-references
- ICD-11: LD2C
- OMIM: 615879

References
- Kosaki R et al. Acute myeloid leukemia-associated DNMT3A p.Arg882His mutation in a patient with Tatton-Brown-Rahman overgrowth syndrome as a constitutional mutation. Am J Med Genet A 173:250-253 (2017) doi:10.1002/ajmg.a.37995
- Tatton-Brown K et al. Mutations in the DNA methyltransferase gene DNMT3A cause an overgrowth syndrome with intellectual disability. Nat Genet 46:385-8 (2014) doi:10.1038/ng.2917
